A compound

Properties:
  Formula: (C8H16NO8P)n

Reactions:
  ATP + D-Alanine + Poly(ribitol phosphate) <=> AMP + Diphosphate + this compound (R02718, EC 6.1.1.13)

Pathways:
  D-Amino acid metabolism (map00470)
  Metabolic pathways (map01100)

Name of this compound: O-D-Alanyl-poly(ribitol phosphate)
KEGG compound C04260

Cross-references:
  PubChem: 6925
  ChEBI: 16644
